Organism: Homo sapiens
Source: Almen2009, functional category of intercellular communication
Parent category: ligand

Members (4):
1. SEMA5A, SEMA6B, SEMA6C, SEMA6D

Category: semaphorin